Organism: Sulfurisphaera tokodaii (strain DSM 16993 / JCM 10545 / NBRC 100140 / 7) (Sulfolobus tokodaii)

Member: Flavin-dependent thymidylate synthase, gene thyX (STK_22150), UniProt Q96YF6, EC 2.1.1.148
  dUMP + (6R)-5,10-methylene-5,6,7,8-tetrahydrofolate + NADPH + H(+) = dTMP + (6S)-5,6,7,8-tetrahydrofolate + NADP(+) [RHEA:29043]
  Cofactors: FAD
  Function: Catalyzes the reductive methylation of 2'-deoxyuridine-5'-monophosphate (dUMP) to 2'-deoxythymidine-5'-monophosphate (dTMP) while utilizing 5,10-methylenetetrahydrofolate (mTHF) as the methyl donor, and NADPH and FADH(2) as the reductant.
  Evidence for the pathway: by sequence model

Pathway: dTTP biosynthesis (pyrimidine metabolism) in Sulfurisphaera tokodaii (strain DSM 16993 / JCM 10545 / NBRC 100140 / 7) (Sulfolobus tokodaii).
